Butanoyl-CoA
KEGG compound C00136
Also called: Butyryl-CoA

[Properties]
* Formula: C25H42N7O17P3S
* Exact mass: 837.1571
* Mol weight: 837.63

[Reactions]
* Butanoyl-CoA + NAD+ <=> Crotonoyl-CoA + NADH + H+ (R01171, EC 1.3.1.44)
* Butanal + CoA + NAD+ <=> Butanoyl-CoA + NADH + H+ (R01172, EC 1.2.1.10, 1.2.1.57)
* Butanal + CoA + NADP+ <=> Butanoyl-CoA + NADPH + H+ (R01173, EC 1.2.1.57)
* Butanoyl-CoA + Orthophosphate <=> CoA + Butanoylphosphate (R01174, EC 2.3.1.19)
* Butanoyl-CoA + FAD <=> FADH2 + Crotonoyl-CoA (R01175, EC 1.3.3.6, 1.3.8.1)
* ATP + Butanoic acid + CoA <=> AMP + Diphosphate + Butanoyl-CoA (R01176, EC 6.2.1.2)
* Acetyl-CoA + Butanoyl-CoA <=> CoA + 3-Oxohexanoyl-CoA (R01177, EC 2.3.1.16, 2.3.1.9)
* Butanoyl-CoA + Acetate <=> Butanoic acid + Acetyl-CoA (R01179, EC 2.8.3.8)
* 3-Ethylmalate + CoA <=> Butanoyl-CoA + H2O + Glyoxylate (R01180, EC 2.3.3.7)
* 2-Methylpropanoyl-CoA <=> Butanoyl-CoA (R01181, EC 5.4.99.13)
* Butanoyl-CoA + Acetoacetate <=> Butanoic acid + Acetoacetyl-CoA (R01365, EC 2.8.3.9)
* Butanoyl-CoA + 7 Malonyl-CoA + Acyl-carrier protein <=> 3,5,7,9,11,13,15-Heptaoxo-octadecanoyl-[acp] + 7 CO2 + 7 CoA (R06637, EC 2.3.1.-)
* Butanoyl-CoA + 9 Malonyl-CoA + Acyl-carrier protein <=> 3,5,7,9,11,13,15,17,19-Nonaoxo-docosanoyl-[acp] + 9 CO2 + 9 CoA (R06645, EC 2.3.1.-)
* ATP + HCO3- + Butanoyl-CoA + H+ <=> ADP + Orthophosphate + (2S)-Ethylmalonyl-CoA (R08924, EC 6.4.1.3)
* Butanoyl-CoA + NADP+ <=> Crotonoyl-CoA + NADPH + H+ (R09738, EC 1.3.1.86)
* (2S)-Ethylmalonyl-CoA <=> Butanoyl-CoA + CO2 (R09958, EC 4.1.1.94)
* Butanoyl-CoA + 2 NAD+ + 2 Reduced ferredoxin <=> Crotonoyl-CoA + 2 NADH + 2 Oxidized ferredoxin (R11675, EC 1.3.1.109)

[Pathways]
* Fatty acid elongation (map00062)
* Fatty acid degradation (map00071)
* Lysine degradation (map00310)
* Glyoxylate and dicarboxylate metabolism (map00630)
* Butanoate metabolism (map00650)
* Biosynthesis of type II polyketide backbone (map01056)
* Metabolic pathways (map01100)
* Biosynthesis of secondary metabolites (map01110)
* Microbial metabolism in diverse environments (map01120)
* Carbon metabolism (map01200)
* Fatty acid metabolism (map01212)

[Modules]
* Fatty acid elongation in mitochondria (M00085)
* beta-Oxidation (M00087)

[Classification]
* Lipids > FA  Fatty acyls > FA07 Fatty esters > FA0705 Fatty acyl CoAs

[Cross-references]
* PubChem: 3436
* LIPIDMAPS: LMFA07050292
* PDB-CCD: BCO[PDBj]
* NIKKAJI: J363.721B
